NAA38: pathway-derived functional interactions
Reactome functional interaction network. Organism: Homo sapiens.

- NAA38 acts on [catalysis] ARFRP1.
- NAA38 is acted on by [expression control] GATA1.
- NAA38 is functionally linked, without direction, to [same complex] NAA30, NAA35.